TOR signalling pathway: Rapamycin based repression (PW002514)

Organism: Saccharomyces cerevisiae S288C
Source: YMDB

Proteins:
Serine/threonine-protein kinase TOR2 (TOR2, YKL203C, P32600); Nitrogen regulatory protein GLN3 (GLN3, YER040W, P18494); Serine/threonine-protein phosphatase PP1-1 (SIT4, YDL047W, P20604); Transcriptional regulator URE2 (URE2, YNL229C, P23202); Serine/threonine-protein kinase TOR1 (TOR1, YJR066W, P35169); Type 2A phosphatase-associated protein 42 (TAP42, YMR028W, Q04372); Type 2A phosphatase activator TIP41 (TIP41, YPR040W, Q12199)

Metabolites:
phosphate; Sirolimus